Pathway figure: Scheme that represents a model for metabolic utilization of acetyl-CoA and malonyl-CoA by FAS and Pfa pathways
Paper: fabH deletion increases DHA production in Escherichia coli expressing Pfa genes. Laura Giner-Robles, et al. Microb Cell Fact. 2018;17:88. PMC5992819, F4

Caption: Scheme that represents a model for metabolic utilization of acetyl-CoA and malonyl-CoA by FAS and Pfa pathways. In a cell carrying the Pfa system, there is competition for substrate, acetyl-CoA and malonyl-CoA between Pfa and FAS biosynthetic pathways. Malonyl-CoA is mostly consumed by FAS synthase for canonical FA production. Partial inhibition of the initial step of FAS activity either by gene deletion (KO, red cross) or cerulenin enzymatic inhibition (block sign) increases DHA production due to lower consumption of the substrates by FAS, which accumulate in the cytoplasm and can be redirected to the alternative Pfa pathway. KS ketosynthesis, KR ketoreduction, DH dehydration, ER enoylreduction
